Estradiol
Anolis carolinensis, Comparative Toxicogenomics Database, MeSH D004958

Estradiol binds to protein:
- ESR1 (PMID 11162928)
